Text mining of the figure suggests these Homo sapiens genes: PRKAR1A, PRKAR1B, AKT1, AKT3, PAK6, PRKACG, PRKACA, PRKACB, PAK1, PAK3, PRKAR2B, PAK5, PAK2, AKT2, PRKAR2A, PAK4

Caption: Model of functional inactivation of merlin by two-step phosphorylation. Under growth-inhibitory conditions, unphosphorylated functionally active merlin is in a closed conformation. On growth factor signaling, either PKA or PAK phosphorylates serine 518, leading to a more open conformation. At this conformation, merlin is susceptible to Akt- or PKA-mediated phosphorylation of serine 10, which subsequently triggers degradation and inactivation of merlin through the proteasome pathway.
Paper: Multistep Phosphorylation by Oncogenic Kinases Enhances the Degradation of the NF2 Tumor Suppressor Merlin. Minja Laulajainen, et al. Neoplasia. 2011 Jul;13(7):643-652. PMC3132850, F6
Pathway figure: Functional inactivation of merlin by two-step phosphorylation
